Reaction: Glyoxylate + L-Kynurenine <-> Glycine + 4-(2-Aminophenyl)-2,4-dioxobutanoate (SABIO-RK)
KEGG Reaction: R01957
MetaNetX Reaction: MNXR107249
Rhea Reaction: 19249
MetaCyc Reaction: 2.6.1.63-RXN

Homo sapiens: kynurenine---oxoglutarate transaminase (EC 2.6.1.7), AADAT (Q8N5Z0). Source: Substrate specificity and structure of human aminoadipate aminotransferase/kynurenine aminotransferase II (PMID 18620547).
  - L-Kynurenine + Glyoxylate => Glycine + 4-(2-Aminophenyl)-2,4-dioxobutanoate; cofactor Pyridoxal phosphate; rate law Michaelis-Menten; recombinant; pH 7.4, 37 °C; concentration(L-Kynurenine) 0.00047 to 0.03 M, concentration(Pyridoxal phosphate) 4e-05 M, concentration(Glyoxylate) 0.03 M, concentration(unknown compound) 0.04 mg/ml, kcat/Km(L-Kynurenine) 2098 M^-1 s^-1, Km(L-Kynurenine) 0.0047 ± 0.0008 M, kcat 9.755 ± 0.665 s^-1
  - Glyoxylate + L-Kynurenine => Glycine + 4-(2-Aminophenyl)-2,4-dioxobutanoate; cofactor Pyridoxal phosphate; rate law Michaelis-Menten; recombinant; pH 7.4, 37 °C; concentration(Pyridoxal phosphate) 4e-05 M, kcat 3.64 ± 0.3067 s^-1, Km(Glyoxylate) 0.018 ± 0.0037 M, kcat/Km(Glyoxylate) 201.7 M^-1 s^-1, concentration(unknown compound) 0.04 mg/ml, concentration(Glyoxylate) 0.00047 to 0.06 M, concentration(L-Kynurenine) 0.01 M